# Profenofos
KEGG compound C18404

[Properties]
* Formula: C11H15BrClO3PS
* Exact mass: 371.9351
* Mol weight: 373.63

[Classification]
* Pesticides > Pesticides > Insecticides > Organophosphorus insecticides

[Cross-references]
* CAS: 41198-08-7
* PubChem: 124489078
* ChEBI: 38845
